HIR1 (SGD:S000000104)
GO-CAM causal activity model. Organism: Saccharomyces cerevisiae S288C.

Annotated activities:
- CPX-124 acts occurs in nucleus [PMID 16264190]
- HIR1 acts in transcription elongation by RNA polymerase II [PMID 16449659]
- HIR1 acts in negative regulation of transcription by RNA polymerase III [PMID 23962978]
- HIR1 acts in chromatin organization [PMID 16264190]
- HIR1 acts in negative regulation of transcription by RNA polymerase II (input HTA1; input HTB1) [PMID 9001207]
- HIR1 has transcription corepressor activity [PMID 9001207]
Other statements:
- HIR1 (contributes to DNA binding) [PMID 16264190]
- HIR1 (contributes to nucleosome binding) [PMID 16264190]
- HIR1 (located in chromosome, centromeric region) [PMID 11782447]
- HIR1 (part of HIR complex) [PMID 16264190]